One subsystem of iEC1344_C, a genome-scale metabolic model of Escherichia coli C: 61 reactions and 46 genes.
The model file names no subsystems; reactions are grouped by the subsystem or pathway that their identifiers have in BiGG, VMH, KEGG or MetaCyc, so a group may be only a fragment of its pathway.

1. Core oligosaccharide lipid A transport via ABC system (periplasm)
   ATP [cytosol] + Core oligosaccharide lipid A [cytosol] + H2O [cytosol] → ADP [cytosol] + Core oligosaccharide lipid A [periplasm] + H+ [cytosol] + Phosphate [cytosol]
   Genes: MsbA
   MetaNetX MNXR96844

2. Lipid A core kinase (periplasm)
   Core oligosaccharide lipid A + Undecaprenyl diphosphate → Core oligosaccharide lipid A diphosphate + Undecaprenyl phosphate  (periplasm)
   Genes: LpxT
   MetaNetX MNXR96842

3. Core oligosaccharide lipid A diphosphate transport via ABC system (periplasm to extracellular)
   ATP [cytosol] + Core oligosaccharide lipid A diphosphate [periplasm] + H2O [cytosol] → ADP [cytosol] + Core oligosaccharide lipid A diphosphate [extracellular space] + H+ [cytosol] + Phosphate [cytosol]
   Genes: LptA and LptB and LptC and LptF and LptG
   MetaNetX MNXR96843

4. Undecaprenyl phosphate transport (cytoplasm to periplasm)
   Undecaprenyl phosphate [periplasm] → Undecaprenyl phosphate [cytosol]
   MetaNetX MNXR105045

5. Undecaprenyl phosphate-L-Ara4FN transferase
   Undecaprenyl phosphate + Uridine 5''-diphospho-{beta}-4-deoxy-4-formamido-L-arabinose → Undecaprenyl phosphate-4-amino-4-formyl-L-arabinose + UDP  (cytosol)
   Genes: ArnC
   MetaNetX MNXR105133

6. Undecaprenyl phosphate-L-Ara4FN formylase
   H2O + Undecaprenyl phosphate-4-amino-4-formyl-L-arabinose → Formate + Undecaprenyl phosphate-4-amino-4-deoxy-L-arabinose  (cytosol)
   Genes: ArnD
   MetaNetX MNXR105132

7. Transport (cytoplasm to periplasm)
   Undecaprenyl phosphate-4-amino-4-deoxy-L-arabinose [cytosol] → Undecaprenyl phosphate-4-amino-4-deoxy-L-arabinose [periplasm]
   Genes: ArnE and ArnF
   MetaNetX MNXR105114

8. 4-amino-4-deoxy-L-arabinotransferase (LPS lipid A modification, periplasmic face of membrane))
   Core oligosaccharide lipid A + Undecaprenyl phosphate-4-amino-4-deoxy-L-arabinose → 4-Amino-4-deoxy-L-arabinose modified core oligosaccharide lipid A + Undecaprenyl phosphate  (periplasm)
   Genes: ArnT
   MetaNetX MNXR100954

9. Arabinose modified core oligosaccharide lipid A transport via ABC system (periplasm to extracellular)
   4-Amino-4-deoxy-L-arabinose modified core oligosaccharide lipid A [periplasm] + ATP [cytosol] + H2O [cytosol] → 4-Amino-4-deoxy-L-arabinose modified core oligosaccharide lipid A [extracellular space] + ADP [cytosol] + H+ [cytosol] + Phosphate [cytosol]
   Genes: LptA and LptB and LptC and LptF and LptG
   MetaNetX MNXR95378

10. Core oligosaccharide lipid A transport via ABC system (periplasm to extracellular)
   ATP [cytosol] + Core oligosaccharide lipid A [periplasm] + H2O [cytosol] → ADP [cytosol] + Core oligosaccharide lipid A [extracellular space] + H+ [cytosol] + Phosphate [cytosol]
   Genes: LptA and LptB and LptC and LptF and LptG
   MetaNetX MNXR96845

11. Core oligosaccharide lipid A:hexadecanoate transferase (n-C16:0) (extracellular membrane)
   Core oligosaccharide lipid A + H+ + Hexadecanoate (n-C16:0) → H2O + Hepta-acylated core oligosaccharide lipid A (E. coli)  (extracellular space)
   Genes: PagP
   MetaNetX MNXR101078

12. Enterobacterial common antigen (x4) core oligosaccharide lipid A transport via ABC system (periplasm to extracellular)
   ATP [cytosol] + (enterobacterial common antigen)x4 core oligosaccharide lipid A [periplasm] + H2O [cytosol] → ADP [cytosol] + (enterobacterial common antigen)x4 core oligosaccharide lipid A [extracellular space] + H+ [cytosol] + Phosphate [cytosol]
   Genes: LptA and LptB and LptC and LptF and LptG
   MetaNetX MNXR97871

13. Enterobacterial common antigen transferase (flippase, cytoplasm to periplasm)
   Undecaprenyl-diphospho N-acetylglucosamine-N-acetylmannosaminuronate-N-acetamido-4,6-dideoxy-D-galactose [cytosol] → Undecaprenyl-diphospho N-acetylglucosamine-N-acetylmannosaminuronate-N-acetamido-4,6-dideoxy-D-galactose [periplasm]
   Genes: WzxE
   MetaNetX MNXR97878

14. Enterobacterial common antigen polymerase (periplasm)
   2 Undecaprenyl-diphospho N-acetylglucosamine-N-acetylmannosaminuronate-N-acetamido-4,6-dideoxy-D-galactose → (enterobacterial common antigen)x2 undecaprenyl-diphosphate + H+ + Undecaprenyl diphosphate  (periplasm)
   Genes: WzyE and WzzE
   MetaNetX MNXR97874

15. Enterobacterial common antigen polymerase (periplasm)
   (enterobacterial common antigen)x2 undecaprenyl-diphosphate + Undecaprenyl-diphospho N-acetylglucosamine-N-acetylmannosaminuronate-N-acetamido-4,6-dideoxy-D-galactose → (enterobacterial common antigen)x3 undecaprenyl-diphosphate + H+ + Undecaprenyl diphosphate  (periplasm)
   Genes: WzyE and WzzE
   MetaNetX MNXR142826

16. Enterobacterial common antigen polymerase (periplasm)
   (enterobacterial common antigen)x3 undecaprenyl-diphosphate + Undecaprenyl-diphospho N-acetylglucosamine-N-acetylmannosaminuronate-N-acetamido-4,6-dideoxy-D-galactose → (enterobacterial common antigen)x4 undecaprenyl-diphosphate + H+ + Undecaprenyl diphosphate  (periplasm)
   Genes: WzyE and WzzE
   MetaNetX MNXR142827

17. Glucosyltransferase I (LPS core synthesis)
   Inner core oligosaccharide lipid A (E coli) + UDPglucose → Glucosyl-inner core oligosaccharide lipid A + H+ + UDP  (cytosol)
   Genes: RfaG
   MetaNetX MNXR143137

18. Glucosyltransferase II (LPS core synthesis)
   Galactosyl-glucosyl-inner core oligosaccharide lipid A + UDPglucose → Glucosyl-galactosyl-glucosyl-inner core oligosaccharide lipid A + H+ + UDP  (cytosol)
   Genes: RfaI
   MetaNetX MNXR143138

19. KDO(2)-lipid IV A transport via ABC system (periplasm to extracellular)
   ATP [cytosol] + H2O [cytosol] + KDO(2)-lipid IV(A) [periplasm] → ADP [cytosol] + H+ [cytosol] + KDO(2)-lipid IV(A) [extracellular space] + Phosphate [cytosol]
   Genes: LptA and LptB and LptC and LptF and LptG
   MetaNetX MNXR100900

20. 3-deoxy -D-manno-octulosonic -acid 8-phosphate synthase, EC 2.5.1.55
   D-Arabinose 5-phosphate + H2O + Phosphoenolpyruvate → 3-Deoxy-D-manno-octulosonate 8-phosphate + Phosphate  (cytosol)
   Genes: KdsA
   Rhea 14054, 14053; KEGG R03254; MetaNetX MNXR141202

21. 3-deoxy-manno-octulosonate-8-phosphatase, EC 3.1.3.45
   H2O + 3-Deoxy-D-manno-octulosonate 8-phosphate → 3-Deoxy-D-manno-2-octulosonate + Phosphate  (cytosol)
   Genes: KdsC
   Rhea 11501, 11503; MetaNetX MNXR141191

22. 3-deoxy-manno-octulosonate cytidylyltransferase, EC 2.7.7.38
   CTP + 3-Deoxy-D-manno-2-octulosonate → CMP-3-deoxy-D-manno-octulosonate + Diphosphate  (cytosol)
   Genes: KdsB
   Rhea 23449, 23448; MetaNetX MNXR100932

23. 3-deoxy-D-manno-octulosonic acid transferase, EC 2.4.99.12
   CMP-3-deoxy-D-manno-octulosonate + 2,3,2'3'-Tetrakis(beta-hydroxymyristoyl)-D-glucosaminyl-1,6-beta-D-glucosamine 1,4'-bisphosphate → CMP + H+ + KDO-lipid IV(A)  (cytosol)
   Genes: WaaA
   Rhea 28067, 28068; KEGG R04658; MetaNetX MNXR101683

24. 3-deoxy-D-manno-octulosonic acid transferase, EC 2.4.99.13
   CMP-3-deoxy-D-manno-octulosonate + KDO-lipid IV(A) → CMP + H+ + KDO(2)-lipid IV(A)  (cytosol)
   Genes: WaaA
   Rhea 28063, 28062; KEGG R05074, R06285; MetaNetX MNXR101684

25. Endotoxin Synthesis (lauroyl transferase), EC 2.3.1.241
   Dodecanoyl-ACP (n-C12:0ACP) + KDO(2)-lipid IV(A) → Acyl carrier protein + KDO(2)-lipid IV(A) with laurate  (cytosol)
   Genes: LpxL
   MetaNetX MNXR97899

26. UDP-N-acetylglucosamine acyltransferase, EC 2.3.1.129
   (R)-3-Hydroxytetradecanoyl-[acyl-carrier protein] + UDP-N-acetyl-D-glucosamine ⇌ Acyl carrier protein + UDP-3-O-(3-hydroxytetradecanoyl)-N-acetylglucosamine  (cytosol)
   Genes: AcpP and LpxA
   KEGG R04567; MetaNetX MNXR105028

27. UDP-3-O-acetylglucosamine deacetylase, EC 3.5.1.108
   H2O + UDP-3-O-(3-hydroxytetradecanoyl)-N-acetylglucosamine → Acetate + UDP-3-O-(3-hydroxytetradecanoyl)-D-glucosamine  (cytosol)
   Genes: LpxC
   Rhea 25212, 25209; KEGG R04587; MetaNetX MNXR105110

28. UDP-3-O-(3-hydroxymyristoyl)glucosamine acyltransferase, EC 2.3.1.191
   (R)-3-Hydroxytetradecanoyl-[acyl-carrier protein] + UDP-3-O-(3-hydroxytetradecanoyl)-D-glucosamine → Acyl carrier protein + H+ + UDP-2,3-bis(3-hydroxytetradecanoyl)glucosamine  (cytosol)
   Genes: LpxD
   KEGG R04550; MetaNetX MNXR105007

29. Lipid A disaccaride synthase, EC 2.4.1.182
   2,3-Bis(3-hydroxytetradecanoyl)-beta-D-glucosaminyl 1-phosphate + UDP-2,3-bis(3-hydroxytetradecanoyl)glucosamine → H+ + Lipid A Disaccharide + UDP  (cytosol)
   Genes: LpxB
   Rhea 22668, 22669; KEGG R04606; MetaNetX MNXR101119

30. Tetraacyldisaccharide 4'kinase, EC 2.7.1.130
   ATP + Lipid A Disaccharide → ADP + H+ + 2,3,2'3'-Tetrakis(beta-hydroxymyristoyl)-D-glucosaminyl-1,6-beta-D-glucosamine 1,4'-bisphosphate  (cytosol)
   Genes: LpxK
   Rhea 20702, 20701; KEGG R04657; MetaNetX MNXR104762

31. UDP-sugar hydrolase, EC 3.6.1.54
   H2O + UDP-2,3-bis(3-hydroxytetradecanoyl)glucosamine → 2 H+ + 2,3-Bis(3-hydroxytetradecanoyl)-beta-D-glucosaminyl 1-phosphate + UMP  (cytosol)
   Genes: LpxH
   Rhea 25216, 25215; KEGG R04549; MetaNetX MNXR105170

32. Endotoxin Synthesis (myristoyl transferase), EC 2.3.1.243
   KDO(2)-lipid IV(A) with laurate + Myristoyl-ACP (n-C14:0ACP) → Acyl carrier protein + KDO(2)-lipid (A)  (cytosol)
   Genes: LpxM
   MetaNetX MNXR97901

33. Heptosyltransferase I (LPS core synthesis), EC 2.4
   ADP-L-glycero-D-manno-heptose + KDO(2)-lipid (A) → ADP + H+ + Heptosyl-kdo2-lipidA  (cytosol)
   Genes: RfaC
   Rhea 28404, 28405; MetaNetX MNXR100602

34. Heptosyltransferase II (LPS core synthesis), EC 2
   ADP-L-glycero-D-manno-heptose + Heptosyl-kdo2-lipidA → ADP + H+ + Heptosyl-heptosyl-kdo2-lipidA  (cytosol)
   Genes: RfaF
   Rhea 28539, 28540; MetaNetX MNXR100604

35. LPS heptose kinase I (LPS core synthesis)
   ATP + Heptosyl-heptosyl-kdo2-lipidA → ADP + H+ + Phospho-heptosyl-heptosyl-kdo2-lipidA  (cytosol)
   Genes: RfaP
   MetaNetX MNXR138511

36. Heptosyltransferase III (LPS core synthesis)
   ADP-L-glycero-D-manno-heptose + Phospho-heptosyl-heptosyl-kdo2-lipidA → ADP + H+ + Heptosyl-phospho-heptosyl-heptosyl-kdo2-lipidA  (cytosol)
   Genes: RfaQ
   MetaNetX MNXR100606

37. LPS heptose kinase II (LPS core synthesis)
   ATP + Heptosyl-phospho-heptosyl-heptosyl-kdo2-lipidA → ADP + H+ + Phospho-heptosyl-phospho-heptosyl-heptosyl-kdo2-lipidA  (cytosol)
   Genes: RfaY
   MetaNetX MNXR138512

38. LPS heptose kinase II  LPS core synthesis
   ATP + Heptosyl-phospho-heptosyl-heptosyl-kdo2-lipidA → ADP + H+ + R1 inner core oligosaccharide lipid A E coli  (cytosol)
   Genes: RfaY
   MetaNetX MNXR138513

39. Lipid A transport via ABC system (periplasm)
   ATP [cytosol] + H2O [cytosol] + KDO(2)-lipid (A) [cytosol] → ADP [cytosol] + H+ [cytosol] + KDO(2)-lipid (A) [periplasm] + Phosphate [cytosol]
   Genes: MsbA
   Rhea 35251, 35254; MetaNetX MNXR101082

40. Lipid A transport via ABC system (periplasm to extracellular)
   ATP [cytosol] + H2O [cytosol] + KDO(2)-lipid (A) [periplasm] → ADP [cytosol] + H+ [cytosol] + KDO(2)-lipid (A) [extracellular space] + Phosphate [cytosol]
   Genes: LptA and LptB and LptC and LptF and LptG
   MetaNetX MNXR101083

41. Lipid A:hexadecanoate transferase (n-C16:0) (extracellular membrane)
   H+ + Hexadecanoate (n-C16:0) + KDO(2)-lipid (A) → H2O + Hepta-acylated KDO(2)-lipid (A)  (extracellular space)
   Genes: PagP
   MetaNetX MNXR101079

42. Phosphoethanolamine transferase (c-C16:1)
   KDO(2)-lipid (A) + Phosphatidylethanolamine (dihexadec-9enoyl, n-C16:1) → 1,2-Diacyl-sn-glycerol (dihexadec-9-enoyl, n-C16:1) + Phosphoethanolamine KDO(2)-lipid (A)  (periplasm)
   Genes: EptB
   MetaNetX MNXR102499

43. Phosphoethanolamine lipid A transport via ABC system (periplasm to extracellular)
   ATP [cytosol] + Phosphoethanolamine KDO(2)-lipid (A) [periplasm] + H2O [cytosol] → ADP [cytosol] + Phosphoethanolamine KDO(2)-lipid (A) [extracellular space] + H+ [cytosol] + Phosphate [cytosol]
   Genes: LptA and LptB and LptC and LptF and LptG
   MetaNetX MNXR97922

44. Phosphoethanolamine transferase (c-C16:1)
   KDO(2)-lipid (A) + Phosphatidylethanolamine (dioctadec-11-enoyl, n-C18:1) → 1,2-Diacyl-sn-glycerol (dioctadec-11-enoyl, n-C18:1) + Phosphoethanolamine KDO(2)-lipid (A)  (periplasm)
   Genes: EptB
   MetaNetX MNXR102500

45. Endotoxin Synthesis (palmitoleoyl ACP)
   Cis-hexadec-9-enoyl-[acyl-carrier protein] (n-C16:1) + KDO(2)-lipid IV(A) → Acyl carrier protein + KDO(2)-lipid IV(A) with palmitoleoyl  (cytosol)
   Genes: LpxP
   MetaNetX MNXR97903

46. Endotoxin Synthesis (myristoyl transferase)
   KDO(2)-lipid IV(A) with palmitoleoyl + Myristoyl-ACP (n-C14:0ACP) → Acyl carrier protein + Cold adapted KDO(2)-lipid (A)  (cytosol)
   Genes: LpxM
   MetaNetX MNXR97904

47. Lipid (cold) A transport via ABC system (periplasm)
   ATP [cytosol] + H2O [cytosol] + Cold adapted KDO(2)-lipid (A) [cytosol] → ADP [cytosol] + H+ [cytosol] + Cold adapted KDO(2)-lipid (A) [periplasm] + Phosphate [cytosol]
   Genes: MsbA
   MetaNetX MNXR101077

48. Cold lipid A transport via ABC system (periplasm to extracellular)
   ATP [cytosol] + H2O [cytosol] + Cold adapted KDO(2)-lipid (A) [periplasm] → ADP [cytosol] + H+ [cytosol] + Cold adapted KDO(2)-lipid (A) [extracellular space] + Phosphate [cytosol]
   Genes: LptA and LptB and LptC and LptF and LptG
   MetaNetX MNXR96766

49. O16 antigen (x4) core oligosaccharide lipid A transport via ABC system (periplasm to extracellular)
   ATP [cytosol] + H2O [cytosol] + (O16 antigen)x4 core oligosaccharide lipid A [periplasm] → ADP [cytosol] + H+ [cytosol] + (O16 antigen)x4 core oligosaccharide lipid A [extracellular space] + Phosphate [cytosol]
   Genes: LptA and LptB and LptC and LptF and LptG
   MetaNetX MNXR102075

50. Glucosyltransferase II (LPS O16 antigen biosynthesis)
   Galactofuranosyl-glucosyl-O-acetyl-rhamanosyl-N-acetylglucosamyl-undecaprenyl diphosphate + UDPglucose → H+ + O16 antigen undecaprenyl diphosphate + UDP  (cytosol)
   MetaNetX MNXR143259

51. Sedoheptulose 7-phosphate isomerase, EC 5.3.1.28
   Sedoheptulose 7-phosphate → D-Glycero-D-manno-heptose 7-phosphate  (cytosol)
   Genes: LpcA
   KEGG R05645, R09768; MetaNetX MNXR139387

52. D-glycero-D-manno-heptose 7-phosphate kinase
   ATP + D-Glycero-D-manno-heptose 7-phosphate → ADP + D-Glycero-D-manno-heptose 1,7-bisphosphate + H+  (cytosol)
   Genes: RfaE
   MetaNetX MNXR143147

53. D-glycero-D-manno-heptose 1,7-bisphosphate phosphatase
   D-Glycero-D-manno-heptose 1,7-bisphosphate + H2O → D-Glycero-D-manno-heptose 1-phosphate + Phosphate  (cytosol)
   Genes: GmhB
   MetaNetX MNXR100380

54. D-glycero-D-manno-hepose 1-phosphate adenyltransferase, EC 2.7.7.70
   ATP + D-Glycero-D-manno-heptose 1-phosphate + H+ → ADP-D-glycero-D-manno-heptose + Diphosphate  (cytosol)
   Genes: RfaE
   Rhea 27468, 27466; KEGG R05644; MetaNetX MNXR100378

55. ADP-D-glycero-D-manno-heptose epimerase, EC 5.1.3.20
   ADP-D-glycero-D-manno-heptose → ADP-L-glycero-D-manno-heptose  (cytosol)
   Genes: RfaD
   Rhea 17579, 17578; KEGG R05176; MetaNetX MNXR95551

56. UDP-glucuronate C-4'' decarboxylase, EC 1.1.1.305
   NAD+ + UDP-D-glucuronate → CO2 + NADH + UDP-4-keto-pyranose  (cytosol)
   Genes: ArnA
   Rhea 24703, 24705; KEGG R07658; MetaNetX MNXR105064

57. UDP-4''-ketopentose:UDP-4-amino-4-deoxy-L-arabinose aminotransferase, EC 2.6.1.87
   L-Glutamate + UDP-4-keto-pyranose ⇌ 2-Oxoglutarate + Uridine 5''-diphospho-{beta}-4-deoxy-4-amino-L-arabinose  (cytosol)
   Genes: ArnB
   Rhea 24712, 24710; KEGG R07659; MetaNetX MNXR105074

58. UDP-L-Ara4N formyltransferase, EC 2.1.2.13
   10-Formyltetrahydrofolate + Uridine 5''-diphospho-{beta}-4-deoxy-4-amino-L-arabinose → H+ + 5,6,7,8-Tetrahydrofolate + Uridine 5''-diphospho-{beta}-4-deoxy-4-formamido-L-arabinose  (cytosol)
   Genes: ArnA
   Rhea 24708, 24706; KEGG R07660; MetaNetX MNXR105113

59. LPS heptose kinase II  LPS core synthesis
   ATP + Heptosyl phospho heptosyl heptosyl kdo2 lipidA with laurate → ADP + H+ + R1 inner core oligosaccharide lipid A E coli with laurate  (cytosol)
   Genes: RfaY
   MetaNetX MNXR100601

60. Phosphoethanolamine lipid IVa transport via vector periplasm to extracellular
   Periplasmic lipid A binding protein + 1' Phosphoethanolamin lipidIVa → 1' Phosphoethanolamin lipidIVa  (periplasm)
   Genes: (LptB and LptF and LptG) or (LptB and LptF and LptG and LptC)
   MetaNetX MNXR138264

61. Phosphoethanolamine lipid IVa transport via vector periplasm to extracellular
   1' Phosphoethanolamin lipidIVa [periplasm] → Periplasmic lipid A binding protein [periplasm] + 1' Phosphoethanolamin lipidIVa [extracellular space]
   Genes: LptD and LptE
   MetaNetX MNXR138265

Subsystem: Lipopolysaccharide Biosynthesis / Recycling